A biosynthetic gene cluster
Organism: Achromobacter sp. RTa (NCBI taxon 1532557)
Biosynthetic class: ribosomal, RiPP (RiPP type Lasso peptide; peptidases WP_081954992.1)
Locus: NZ_JPYO01000020.1, positions 332-4720. Evidence linking the locus to the compound: Heterologous expression [doi:10.1021/acs.jnatprod.3c00536]
Annotation: completeness complete, quality low, entry retired (Missing compound name).

The above information is only for achromonodin-2

Annotated genes
WP_081954992.1: protease

References: doi:10.1021/acs.jnatprod.3c00536

This cluster makes  (MIBiG BGC0003003).

